Pathway: (R)-pantothenate biosynthesis
Organism: Endomicrobium trichonymphae

Class: Cofactor biosynthesis

Sub-pathway: (R)-pantoate from 3-methyl-2-oxobutanoate
Step 1 of 2: 3-methyl-2-oxobutanoate hydroxymethyltransferase, gene panB (TGRD_197), UniProt B1GZJ8, EC 2.1.2.11
  (6R)-5,10-methylene-5,6,7,8-tetrahydrofolate + 3-methyl-2-oxobutanoate + H2O = 2-dehydropantoate + (6S)-5,6,7,8-tetrahydrofolate [RHEA:11824]
  Cofactors: Mg(2+)
  Location: Cytoplasm
  Function: Catalyzes the reversible reaction in which hydroxymethyl group from 5,10-methylenetetrahydrofolate is transferred onto alpha-ketoisovalerate to form ketopantoate.
  Evidence for the pathway: by sequence model

Sub-pathway: (R)-pantothenate from (R)-pantoate and beta-alanine
Step 1 of 1: Pantothenate synthetase, gene panC (TGRD_198), UniProt B1GZJ9, EC 6.3.2.1
  (R)-pantoate + beta-alanine + ATP = (R)-pantothenate + AMP + diphosphate + H(+) [RHEA:10912]
  Location: Cytoplasm
  Evidence for the pathway: by sequence model
